Pathway: protein ubiquitination
Organism: Drosophila simulans (Fruit fly)

Class: Protein modification

Member: F-box/SPRY domain-containing protein 1, gene Fsn, UniProt B4QE02
  Location: Synapse
  Function: Required in the presynaptic motoneuron to down-regulate the levels of wnd and restrain synaptic terminal growth at the neuromuscular junction (NMJ).
  Evidence for the pathway: by similarity
Member: Ubiquitin-conjugating enzyme E2 S, gene GD17343, UniProt B4R6G1, EC 2.3.2.23
  S-ubiquitinyl-[E1 ubiquitin-activating enzyme]-L-cysteine + [E2 ubiquitin-conjugating enzyme]-L-cysteine = [E1 ubiquitin-activating enzyme]-L-cysteine + S-ubiquitinyl-[E2 ubiquitin-conjugating enzyme]-L-cysteine.
  Function: Catalyzes the covalent attachment of ubiquitin to other proteins. Acts as an essential factor of the anaphase promoting complex/cyclosome (APC/C), a cell cycle-regulated ubiquitin ligase that controls progression through mitosis. Acts by specifically elongating polyubiquitin chains initiated by the E2 enzyme vih/UbcH10 on APC/C substrates, enhancing the degradation of APC/C substrates by the proteasome and promoting mitotic exit.
  Evidence for the pathway: by sequence model
Member: Kelch-like protein diablo, gene dbo, UniProt B4QLQ2
  Function: Probable substrate-specific adapter of an E3 ubiquitin-protein ligase complex which mediates the ubiquitination and subsequent proteasomal degradation of target proteins. May have a role in synapse differentiation and growth (By similarity).
  Evidence for the pathway: by similarity
Member: Protein cereblon, gene ohgt, UniProt B4QVV3
  Location: Nucleus
  Function: Substrate recognition component of a DCX (DDB1-CUL4-X-box) E3 protein ligase complex that mediates the ubiquitination and subsequent proteasomal degradation of target proteins. Has an essential role in mediating growth by negatively regulating insulin signaling. It also has a role in maintaining presynaptic function in the neuromuscular junction synapses of third-instar larvae.
  Evidence for the pathway: by similarity
